# Docetaxel
KEGG drug group DG00694

## Class
Metabolizing enzyme substrate
DG01633  CYP3A/CYP3A4 substrate
DG02913  CYP3A4 substrate

## Members
D07866  Docetaxel (JAN/INN)  <JP/US>
D02165  Docetaxel (USP); Docetaxel hydrate (JP19)  <JP/US>

## Comment
ATC code: L01CD02
